menaquinol-13 biosynthesis

Organisms with evidence: not recorded in this copy
Source: MetaCyc

Identifier: PWY-5895
Synonyms: vitamin K2 biosynthesis; menaquinone-13 biosynthesis
Pathway class: Menaquinol Biosynthesis
Part of: superpathway of menaquinol-13 biosynthesis
Linked pathways: 1,4-dihydroxy-2-naphthoate -> 2-carboxy-1,4-naphthoquinol biosynthesis
Expected taxonomic range: Microbacteriaceae; Prevotellaceae

Steps:
1. all-trans-tridecaprenyl diphosphate + 1,4-dihydroxy-2-naphthoate + H+ => demethylmenaquinol-13 + diphosphate + CO2 (EC 2.5.1.74; RXN-9365)
   no enzyme is linked to this step in the database
2. S-adenosyl-L-methionine + demethylmenaquinol-13 => menaquinol-13 + S-adenosyl-L-homocysteine + H+ (EC 2.1.1.163; RXN-9366)
   no enzyme is linked to this step in the database
